# PhnF regulon

Organism: Methylibium petroleiphilum PM1
Source: RegPrecise 3
Regulator type: Transcription factor
Regulation mode: repressor
Size: 6 genes in 2 operons
Method: comparative genomics reconstruction; positions are relative to the first gene's start codon

Regulated operons:
Operon phnF-phnD-phnC
  Site: CCCAGATATCTAGACATCTGGA at -28 (score 4.4)
  phnF (Mpe_B0456): phophonate C-P lyase system transcriptional regulator PhnF, GntR family
  phnD (Mpe_B0457): Phosphonate ABC transporter phosphate-binding periplasmic component (TC 3.A.1.9.1)
  phnC (Mpe_B0458): Phosphonate ABC transporter ATP-binding protein (TC 3.A.1.9.1)
Operon phnF-phnD-phnC
  Site: CCCAGATATCTAGACATCTGGA at -28 (score 4.4)
  phnF (Mpe_B0420): phophonate C-P lyase system transcriptional regulator PhnF, GntR family
  phnD (Mpe_B0421): Phosphonate ABC transporter phosphate-binding periplasmic component (TC 3.A.1.9.1)
  phnC (Mpe_B0422): Phosphonate ABC transporter ATP-binding protein (TC 3.A.1.9.1)

Biological process: Phosphonate utilization
Regulator family: GntR/Others
Regulator locus tag: Mpe_B0420, Mpe_B0456
Regulog: PhnF - Comamonadaceae
